# C1b-C2b:*-*:C2b+C2b-C2b+C2b; C2b-C1y:*-O2x:C1c+C2b-C1y+C2b; O2a-O2x:O1a+*-*+C1y:C1c-C1y
KEGG reaction class RC00839 (atom-type changes at the reaction centre, the different atoms and the matched atoms)

Substrate-product pairs:
Leukotriene A4 / 5(S)-HPETE

Reactions:
5(S)-HPETE <=> Leukotriene A4 + H2O (R03058)

Pathways:
Arachidonic acid metabolism (rn00590)
Metabolic pathways (rn01100)

Orthologs:
arachidonate 5-lipoxygenase [EC:1.13.11.34] (K00461)
